Cathepsin K in Pathological Conditions and New Therapeutic and Diagnostic Perspectives
Cathepsin K in Pathological Conditions and New Therapeutic and Diagnostic Perspectives. Olja Mijanović, et al. Int J Mol Sci. 2022 Nov;23(22):13762. PMC9698382, F2

RANK/RANKL signaling. RANKL (Receptor activator of nuclear factor-kappa B ligand) to this date, represents the only known physiological agonist for RANK, its receptor. RANK does not exhibit any kinase activity. Signaling pathway of RANKL/RANK is crucial for skeletal homeostasis and its misbalance affects bone resorption. The outcome of disturbed skeletal homeostasis is the cause for a number of bone diseases, e.g., osteoporosis, rheumatoid arthritis, and osteopetrosis. RANKL/RANK signaling also plays an essential role in lymph node development and in mammary glands in mice, as well as thymic maturation.
